Organism: Homo sapiens

Steps in order:

1. Rho GTPase-activating protein 10 (RHG10) interacts with caspase-activated PAK-2p34
Inputs: ARHGAP10 + p-T402-PAK2(213-524)
Outputs: PAK-2p34:RHG10 complex
Compartment: cytosol
Murine PS-GAP interacts specifically with caspase-activated PAK-2p34, but not active or inactive full-length PAK-2, through a region between the GAP and SH3 domains (Koeppel et al.,2004). Evidence for this reaction comes from experiments using both mouse and rabbit proteins.
Where:
  p-T402-PAK2(213-524): with O-phospho-L-threonine at 402
  PAK-2p34:RHG10 complex = complex of ARHGAP10, p-T402-PAK2(213-524)
References, PMID: 15471851
Follows, from another pathway: Autophosphorylation of PAK-2p34 in the activation loop
Next: step 2

2. Interaction of PAK-2p34 with RGH10/ PS-GAP results in accumulation of PAK-2p34 in the perinuclear region
Inputs: PAK-2p34:RHG10 complex
Outputs: perinuclear PAK-2p34:RHG10 complex
Compartment: cytosol
Following caspase mediated cleavage, PAK-2p34 translocates to the nucleus (Jakobi et al., 2003). The interaction with PS-GAP changes the localization of PAK-2p34 from the nucleus to the perinuclear region (Koeppel et al.,2004).
Where:
  perinuclear PAK-2p34:RHG10 complex = complex of ARHGAP10, p-T402-PAK2(213-524)
References, PMID: 15471851, 12853446

Members (2): ARHGAP10, PAK2

Pathway: Regulation of PAK-2p34 activity by PS-GAP/RHG10
Reactome R-HSA-211728; GO: negative regulation of apoptotic process (GO:0043066)

Part of: Regulation of Apoptosis

PS-GAP (RGH10) interacts specifically with caspase-activated PAK-2p34 reducing the ability of PAK-2p34 to induce cell death. This interaction inhibits the kinase activity of PAK-2p34 and changes the localization of PAK-2p34 from the nucleus to the perinuclear region (Koeppel et al., 2004).
References, PMID: 15471851